# Alpha-N-acetyl-neuraminyl-2,3-beta-galactosyl-1,3-N-acetyl-galactosaminide alpha-2,6-sialyltransferase (ST6GALNAC4, UniProt Q9H4F1)

Organism: Homo sapiens
EC: 2.4.99.7

## Function
Involved in the biosynthesis of ganglioside GD1A from GM1B. Transfers CMP-NeuAc with an alpha-2,6-linkage to GalNAc residue on NeuAc-alpha-2,3-Gal-beta-1,3-GalNAc of glycoproteins and glycolipids. Prefers glycoproteins to glycolipids (By similarity).

## Reactions catalysed
Cytidine monophosphate N-acetylneuraminic acid + GM1b => Cytidine monophosphate + GD1α